A compound

Properties:
* Formula: C20H28N8. 2Cl
* Exact mass: 450.1814
* Mol weight: 451.3959

This compound is Bis(3-azidopyridinium)-1,10-decane perchlorate.
KEGG compound C13679
Also called: DAPA

Cross-references:
* PubChem: 586271
* ChEBI: 34574
